Candidate Homo sapiens genes, from OCR of the figure and alias matching: ACE, BAX, ACE2, BDNF
Candidate Mus musculus genes, from OCR of the figure and alias matching: Ace, Bax, Bel, Ace2, Bdnf

Caption: The angiotensin-converting enzyme 2(ACE2) induces angiotensin (1–7) [Ang-(1–7)] development of angiotensin-2(AngII). Ang(1–7) causes AT2R, which is the angiotensin receptor type-2.On the other hand, it has been shown that ACE-2/Ang(1–7)/Mas causes Bcl-2/Beclin1 or Bcl-2/Bax complex stability and inhibits autophagy and apoptosis in the cardio-respiratory system respectively. Ang(1–7) can inhibit phosphorylation by the c-Jun N-terminal kinase(JNK). Apoptosis and autophagy are regulated by the complexes Bcl-2/Beclin1 and Bcl-2/Bax. Bcl-2 is an anti-apoptotic protein that interacts with Beclin1 (the key protein involved in autophagy) and Bax(the main protein involved in autophagy) in an unphosphorylated form. Induction of Bcl-2 phosphorylation after indications of autophagy or apoptosis such as dysfunction in the signaling pathway of ACE-2/Mas / Ang (1–7), which occurred in patient with underlying cardio-respiratory disease, activating JNK which led to phosphorylation (inactivation) of Bcl-2 and dissociation of this protein from Beclin1 or Bax and thus causes autophagy or apoptosis in respiratory and cardiac tissue of patients and increased their mortality rate. Some indirect evidence indicates that one of the key causes of increased mortality rates in high-risk patients with COVID-19 virus infection is lower expression and inactivation of ACE-2/Mas / Ang (1–7) in the cardiovascular system, resulting in activation of JNC / Bcl-2-Beclin1 or JNC / Bcl-2-bax signaling pathway and initiation of autophagy or apoptosis and thus death signal
Paper: Neuropathies and neurological dysfunction induced by coronaviruses. Mina Gholami, et al. J Neurovirol. 2021;27(3):380-396. PMC8117458, F7
Pathway figure: Neuropathies and neurological dysfunction induced by coronaviruses
